Organism: Rhizobium leguminosarum bv. trifolii (strain WSM2304)

Member: Phosphatidylglycerol--prolipoprotein diacylglyceryl transferase, gene lgt (Rleg2_2758), UniProt B5ZY45, EC 2.5.1.145
  L-cysteinyl-[prolipoprotein] + a 1,2-diacyl-sn-glycero-3-phospho-(1'-sn-glycerol) = an S-1,2-diacyl-sn-glyceryl-L-cysteinyl-[prolipoprotein] + sn-glycerol 1-phosphate + H(+) [RHEA:56712]
  Location: Cell inner membrane; Multi-pass membrane protein
  Evidence for the pathway: by sequence model

Pathway: lipoprotein biosynthesis (diacylglyceryl transfer) (protein modification) in Rhizobium leguminosarum bv. trifolii (strain WSM2304).
